ITGA5-ITGB4 complex
Homo sapiens, CORUM

Synonyms: alpha5-beta4 integrin complex
Functions: cell adhesion; integrin complex
Cell line: fibroblasts GM334 cells
Purification: coimmunoprecipitation
Reference: PMID 3546305

Subunits (2):
- ITGA5 (integrin subunit alpha 5): Integrin alpha-5
- ITGB1 (integrin subunit beta 1): Integrin beta-1
